PELP1 (proline, glutamate and leucine rich protein 1)
Homo sapiens, CollecTRI2

Regulator class: candidate transcription cofactor
Content: signed links from curated resources and from text mining of abstracts (ExTRI2); counts in brackets are statements of an increase or a decrease

Activated targets (35):
- AKT1 (AKT serine/threonine kinase 1): ExTRI2; PMID 35395812, 35969940, 16140940
- AR (androgen receptor): ExTRI2; PMID 22403175
- BCAS3 (BCAS3 microtubule associated cell migration factor): ExTRI2; PMID 17505058
- BGLAP (bone gamma-carboxyglutamate protein): ExTRI2; PMID 24146754
- CCND1 (cyclin D1): ExTRI2 (2 up, 0 down); PMID 35969940, 25377474, 12682072
- CDK2 (cyclin dependent kinase 2): ExTRI2; PMID 35969940
- CSF2 (colony stimulating factor 2): ExTRI2; PMID 34774800
- CYP19A1 (cytochrome P450 family 19 subfamily A member 1): ExTRI2 (13 up, 0 down); PMID 19800002, 18079323, 22992372
- EIF4EBP1 (eukaryotic translation initiation factor 4E binding protein 1): ExTRI2; PMID 37199805
- ELK1 (ETS transcription factor ELK1): ExTRI2; PMID 16352611
- EREG (epiregulin): ExTRI2 (2 up, 0 down); PMID 14963108
- ESR1 (estrogen receptor 1): ExTRI2 (6 up, 0 down); PMID 23486015, 16352611, 24447537, 12415108, 18505929, 11481323, 17505058, 31015428
- FHL2 (four and a half LIM domains 2): ExTRI2 (2 up, 0 down); PMID 17192406
- IKBKE (inhibitor of nuclear factor kappa B kinase subunit epsilon): ExTRI2; PMID 27881676
- LAS1L (LAS1 like ribosome biogenesis factor): ExTRI2; PMID 37199805
- MAOB (monoamine oxidase B): ExTRI2; PMID 25789479
- MAPK1 (mitogen-activated protein kinase 1): ExTRI2; PMID 37199805
- MMP2 (matrix metallopeptidase 2): ExTRI2; PMID 21421858
- MMP9 (matrix metallopeptidase 9): ExTRI2 (6 up, 0 down); PMID 32037484, 21421858
- MTOR (mechanistic target of rapamycin kinase): ExTRI2; PMID 37199805
- MYC (MYC proto-oncogene, bHLH transcription factor): ExTRI2; PMID 21421858, 37199805
- PFKFB3 (6-phosphofructo-2-kinase/fructose-2,6-biphosphatase 3): ExTRI2 (3 up, 0 down); PMID 9629109, 34103681, 8089334
- PFKFB4 (6-phosphofructo-2-kinase/fructose-2,6-biphosphatase 4): ExTRI2 (3 up, 0 down); PMID 9629109, 34103681, 8089334
- PIK3CD (phosphatidylinositol-4,5-bisphosphate 3-kinase catalytic subunit delta): ExTRI2; PMID 17128415
- PIK3R1 (phosphoinositide-3-kinase regulatory subunit 1): ExTRI2 (2 up, 0 down); PMID 20194629, 17194752
- PTK6 (protein tyrosine kinase 6): ExTRI2 (2 up, 0 down); PMID 26825173
- RET (ret proto-oncogene): ExTRI2; PMID 33269540
- RUNX2 (RUNX family transcription factor 2): ExTRI2 (3 up, 0 down); PMID 33607589
- SENP3 (SUMO specific peptidase 3): ExTRI2; PMID 37199805
- SETDB1 (SET domain bifurcated histone lysine methyltransferase 1): ExTRI2; PMID 35395812
- SRC (SRC proto-oncogene, non-receptor tyrosine kinase): ExTRI2 (8 up, 1 down); PMID 24967003, 14963108, 32117782, 17194752
- STAT3 (signal transducer and activator of transcription 3): ExTRI2 (2 up, 0 down); PMID 15994929, 17128415
- TEX10 (testis expressed 10): ExTRI2; PMID 37199805
- ZEB1 (zinc finger E-box binding homeobox 1): ExTRI2; PMID 23975430, 22086908
- ZEB2 (zinc finger E-box binding homeobox 2): ExTRI2; PMID 23975430

Repressed targets (1):
- NR3C1 (nuclear receptor subfamily 3 group C member 1): ExTRI2, SIGNOR (3 up, 1 down); PMID 18682536

Targets with no sign in the literature, given a positive sign by the database's default rules (11):
- CARM1 (coactivator associated arginine methyltransferase 1): ExTRI2; PMID 23486015
- CTSD (cathepsin D): ExTRI2; PMID 24469035
- EGFR (epidermal growth factor receptor): ExTRI2; PMID 25377474
- MIR141 (microRNA 141): ExTRI2; PMID 23975430
- MIR200A (microRNA 200a): ExTRI2; PMID 23975430
- MMP3 (matrix metallopeptidase 3): ExTRI2; PMID 25789479
- MTA1 (metastasis associated 1): ExTRI2; PMID 21421858
- RB1 (RB transcriptional corepressor 1): ExTRI2; PMID 12682072
- SNAI1 (snail family transcriptional repressor 1): ExTRI2; PMID 22086908
- TFAP2C (transcription factor AP-2 gamma): ExTRI2; PMID 33269540
- TWIST1 (twist family bHLH transcription factor 1): ExTRI2; PMID 22086908
